EC 2.7.8.40: UDP-N-acetylgalactosamine-undecaprenyl-phosphate N-acetylgalactosaminephosphotransferase (BRENDA)
MetaCyc pathways: teichuronic acid biosynthesis (B. subtilis 168)

Merino, S.; Jimenez, N.; Molero, R.; Bouamama, L.; Regué, M.; Tomas, J.M. A UDP-HexNAc:polyprenol-P GalNAc-1-P transferase (WecP) representing a new subgroup of the enzyme family (2011), J. Bacteriol., 193, 1943-1952.
Organisms: Aeromonas hydrophila, Aeromonas hydrophila AH-3
Natural substrates and products: UDP-N-acetyl-alpha-D-galactosamine + ditrans,octacis-undecaprenyl phosphate -> UMP + N-acetyl-alpha-D-galactosaminyl-diphospho-ditrans,octacis-undecaprenol [Aeromonas hydrophila, Aeromonas hydrophila AH-3]
Substrates and products: UDP-N-acetyl-alpha-D-galactosamine + ditrans,octacis-undecaprenyl phosphate -> UMP + N-acetyl-alpha-D-galactosaminyl-diphospho-ditrans,octacis-undecaprenol (no activity with UDP-N-acetyl-D-glucosamine) [Aeromonas hydrophila]
Function: malfunction (AH-3DELTAwecP mutant is completely unable to biosynthesize the O34-antigen lipopolysaccharide) [Aeromonas hydrophila]
Localisation: membrane [Aeromonas hydrophila]
Variants: AH-3DELTAwecP mutant is completely unable to biosynthesize the O34-antigen lipopolysaccharide [Aeromonas hydrophila]
pH optimum: 8.5 (assay at) [Aeromonas hydrophila]
Temperature optimum: 37 °C (assay at) [Aeromonas hydrophila]
Cloning: His6-WecP is overproduced in Escherichia coli BL21(lambdaD3) [Aeromonas hydrophila]
Names used: UDP-GalNAc:polyprenol-P GalNAc-1-P transferase [Aeromonas hydrophila]; WecP [Aeromonas hydrophila]

Merino, S.; Gonzalez, V.; Tomas, J.M. The polymerization of Aeromonas hydrophila AH-3 O-antigen LPS: concerted action of WecP and Wzy (2015), PLoS ONE, 10, e0131905.
Organisms: Aeromonas hydrophila, Aeromonas hydrophila AH-3
Protein: wecA (B3FN88) (gene wecP) [Aeromonas hydrophila, Aeromonas hydrophila AH-3]
Natural substrates and products: UDP-N-acetyl-alpha-D-galactosamine + ditrans,octacis-undecaprenyl phosphate -> UMP + N-acetyl-alpha-D-galactosaminyl-diphospho-ditrans,octacis-undecaprenol [Aeromonas hydrophila, Aeromonas hydrophila AH-3]
Function: malfunction (deletion of the enzyme reduces O34 antigen production in Aeromonas hydrophila strain AH-3 and reuces the survival rate of the strain. LPS profile of wild-type and mutant strains, overview) [Aeromonas hydrophila]; physiological function (the enzyme is involved in the synthesis of O34-antigen) [Aeromonas hydrophila]
Localisation: membrane (the cytosolic face of the inner membrane) [Aeromonas hydrophila]
Variants: generation of an enzyme knockout strain Aeromonas hydrophila AH-3DELTAwecP [Aeromonas hydrophila]
Cloning: gene wecP [Aeromonas hydrophila]
Names used: UDP-HexNAc: polyprenol-P HexNAc-1-P transferase [Aeromonas hydrophila]; WecP [Aeromonas hydrophila]